Reticular dysgenesis
KEGG disease H01128
Category: Immune system disease

Reticular dysgenesis (RD) is a rare congenital immunodeficiency classified within the severe combined immunodeficiencies (SCIDs). It is inherited in an autosomal recessive manner, and is characterized by absence of granulocytes and almost complete deficiency of lymphocytes in peripheral blood, hypoplasia of the thymus and secondary lymphoid organs, and lack of innate and adaptive humoral and cellular immune functions, leading to fatal septicemia within days after birth. The bone marrow showed a maturation arrest in the myeloid and lymphoid lineage. The underlying genetic defect for most cases of RD have been identified in the gene encoding adenylate kinase 2 (AK2).

Genes:
* AK2 (adenylate kinase 2)

Pathways:
* Biosynthesis of cofactors (hsa01240)
* Purine metabolism (hsa00230)
* Thiamine metabolism (hsa00730)

Parent group:
* T-B-Severe combined immunodeficiency
* Disorders of adaptive immunity
* Primary immunodeficiency disease

Classification:
* Human diseases in ICD-11 classification > 04 Diseases of the immune system > Primary immunodeficiencies > 4A01  Primary immunodeficiencies due to disorders of adaptive immunity

Cross-references:
* ICD-11: 4A01.10
* MeSH: C538361
* OMIM: 267500

References:
* Cosar H et al. Reticular dysgenesis in a preterm infant: a case report. Pediatr Hematol Oncol 27:646-9 (2010) PMID:20863163 [description, gene]
* Pannicke U et al. Reticular dysgenesis (aleukocytosis) is caused by mutations in the gene encoding mitochondrial adenylate kinase 2. Nat Genet 41:101-5 (2009) PMID:19043417 [description, gene]
